N-[omega-(9R)-hydroperoxy-(10E,12Z)-octadecadienoyloxy]acyl-beta-D-glucosyl-(1<->1)-octadecasphing-4E-enine (cpd37527) in ModelSEED biochemistry

formula C43H77NO12R, charge 0; SMILES CCCCC/C=C\C=C\[C@@H](CCCCCCCC(=O)O*C(=O)N[C@@H](CO[C@@H]1O[C@H](CO)[C@@H](O)[C@H](O)[C@H]1O)[C@H](O)/C=C/CCCCCCCCCCCCC)OO

Synonyms: beta-D-glucosyl-(1<->1)- N-[omega-(9R)-hydroperoxy-(10E,12Z)-octadecadienoyloxy]acylsphing-4-enine

ChEBI 134624

Formed in:
- O2 + N-[omega-(9Z,12Z)-octadecadienoyloxy]acyl-beta-D-glucosyl-(1<->1)-octadecasphing-4E-enine <=> N-[omega-(9R)-hydroperoxy-(10E,12Z)-octadecadienoyloxy]acyl-beta-D-glucosyl-(1<->1)-octadecasphing-4E-enine (rxn51188)
Consumed in:
- N-[omega-(9R)-hydroperoxy-(10E,12Z)-octadecadienoyloxy]acyl-beta-D-glucosyl-(1<->1)-octadecasphing-4E-enine <=> N-[omega-(9R,10R)-epoxy-(13R)-hydroxy-(11E)-octadecadienoyloxy]acyl-beta-D-glucosyl-(1<->1)-octadecasphing-4E-enine (rxn51190)